# DPY30
Organism: Homo sapiens
Identifier: Q9C005
Protein name: Protein dpy-30 homolog

Regulation collected from pathway and interaction resources:
HIF1A (Hypoxia-inducible factor 1-alpha) regulates transcription of DPY30 [HTRIdb; PMID 19828020]
MYC (Myc proto-oncogene protein) induces transcription of DPY30 [DoRothEA-A, HTRI, HTRIdb, TFactS, DoRothEA confidence A; PMID 12747840]
Binding partners, no direction known: ARFGEF1 [BioGRID, HINT; PMID 20668708, 35271311]; ASH2L [BioGRID, DIP, HINT, HPRD, HuRI, IntAct, Lit-BM-17, SPIKE; PMID 22231628, 35563756, 36065180, 23995757, 25456412, 17500065, 19556245, 33961781, 36095189, 16189514, 21516116, 23414517, 25416956, 31515488, 32296183]; BACC1 [DIP, HINT, IntAct; PMID 23995757, 25456412]; DPY30 [HINT, HPRD, HuRI, InnateDB, IntAct, Lit-BM-17; PMID 19481096, 19556245, 25456412, 25542209, 30270175, 36095189, 16189514, 25416956, 32296183]; DYDC1 [HPRD, HuRI, IntAct, SPIKE; PMID 16189514, 32296183]; GTF2I [HuRI, IntAct; PMID 24722188, 32296183]; PRPF3 [HPRD, SPIKE; PMID 16189514]; PSMD14 [HuRI, IntAct; PMID 25416956, 32296183]

Intercellular roles and location: intracellular